L-Arginino-succinic acid = L-Arginine + Fumaric acid ( Arginine and Proline metabolism )

Organism: Homo sapiens
Source: INOH (Pathway Commons 12) MI0020222

Steps:

Step 1. Lyase process
L-Arginino-succinic acid <=> Fumaric acid + L-Arginine
Compartment: cell
Catalyst: ASL
Where:
  L-Arginino-succinic acid = (N(omega)-L-arginino)succinic acid

Participating genes (1): ASL